Organism: Mus musculus
Source: CORUM
Purification: coimmunoprecipitation;  mass spectrometry studies of complexes
Reference: PMID 16151013

Subunits (3):
- Bbc3 (BCL2 binding component 3): Bcl-2-binding component 3
- Bcl2l1 (BCL2-like 1): Bcl-2-like protein 1
- Trp53 (transformation related protein 53): Cellular tumor antigen p53 

Complex: Bcl-xL-p53-PUMA complex, DNA damage induced
PUMA appeared to be the major regulator of the p53\u00b7Bcl-xL complex after UV treatment because no free cytoplasmic p53 was observed in Puma-/- cytosol. The authors support a model of p53-dependent, DNA damage-induced apoptosis that includes both nuclear and cytoplasmic functions of p53.
Functions: apoptotic process; cytoplasm
